Reaction catalysed:
- 4-CDP-2-C-methyl-D-erythritol 2-phosphate = 2-C-methyl-D-erythritol 2,4-cyclic diphosphate + CMP
Rhea reactions: 4-CDP-2-C-methyl-D-erythritol 2-phosphate = 2-C-methyl-D-erythritol 2,4-cyclic diphosphate + CMP (RHEA:23864)
Cofactors recorded on its proteins: a divalent metal cation (527)
Pathways recorded on its proteins:
- Isoprenoid biosynthesis; isopentenyl diphosphate biosynthesis via DXP pathway; isopentenyl diphosphate from 1-deoxy-D-xylulose 5-phosphate (621)

- Hahella chejuensis (strain KCTC 2396): ispF (Q2SKW6)
- Halalkalibacterium halodurans (strain ATCC BAA-125 / DSM 18197 / FERM 7344 / JCM 9153 / C-125) (Bacillus halodurans): ispF (Q9KGF7)
- Halorhodospira halophila (strain DSM 244 / SL1) (Ectothiorhodospira halophila (strain DSM 244 / SL1)): ispF (A1WWY9)
- Halothermothrix orenii (strain H 168 / OCM 544 / DSM 9562): ispF (B8D0A0)
- Helicobacter acinonychis (strain Sheeba): ispDF (Q17WU1)
- Helicobacter hepaticus (strain ATCC 51449 / 3B1): ispDF (Q7VFU3)
- Helicobacter pylori (strain ATCC 700392 / 26695) (Campylobacter pylori): ispDF (O25664)
- Helicobacter pylori (strain DSM 105292 / G27): ispDF (B5Z6H4)
- Helicobacter pylori (strain HPAG1): ispDF (Q1CU78)
- Helicobacter pylori (strain J99 / ATCC 700824) (Campylobacter pylori J99): ispDF (Q9ZM19)
- Helicobacter pylori (strain P12): ispDF (B6JL03)
- Helicobacter pylori (strain Shi470): ispDF (B2USR1)
- Histophilus somni (strain 129Pt) (Haemophilus somnus): ispF (Q0I5H9)
- Histophilus somni (strain 2336) (Haemophilus somnus): ispF (B0URU8)
- Hydrogenobaculum sp. (strain Y04AAS1): ispF (B4U9N6)
- Hyphomonas neptunium (strain ATCC 15444): ispDF (Q0C0N0)
- Idiomarina loihiensis (strain ATCC BAA-735 / DSM 15497 / L2-TR): ispF (Q5QUC4)
- Jannaschia sp. (strain CCS1): ispDF (Q28Q60)
- Kineococcus radiotolerans (strain ATCC BAA-149 / DSM 14245 / SRS30216): ispF (A6W6E9)
- Klebsiella pneumoniae subsp. pneumoniae (strain ATCC 700721 / MGH 78578): ispF (A6TD38)
- Klebsiella variicola (strain 342) (Klebsiella pneumoniae): ispF (B5XV35)
- Koribacter versatilis (strain Ellin345): ispF (Q1IVA8)
- Kosmotoga olearia (strain ATCC BAA-1733 / DSM 21960 / TBF 19.5.1): ispF (C5CGG7)
- Lachnospira eligens (strain ATCC 27750 / DSM 3376 / VPI C15-48 / C15-B4) (Eubacterium eligens): ispF (C4Z3N3)
- Laribacter hongkongensis (strain HLHK9): ispF (C1D559)
- Lawsonia intracellularis (strain PHE/MN1-00): ispDF (Q1MR76)
- Leifsonia xyli subsp. xyli (strain CTCB07): ispDF (Q6ADI0)
- Leptospira biflexa serovar Patoc (strain Patoc 1 / ATCC 23582 / Paris): ispF (B0SJL7)
- Leptospira biflexa serovar Patoc (strain Patoc 1 / Ames): ispF (B0SAT2)
- Leptospira borgpetersenii serovar Hardjo-bovis (strain JB197): ispF (Q04VM3)
- Leptospira borgpetersenii serovar Hardjo-bovis (strain L550): ispF (Q04XV1)
- Leptospira interrogans serogroup Icterohaemorrhagiae serovar Lai (strain 56601): ispF (Q8F0A5)
- Leptospira interrogans serogroup Icterohaemorrhagiae serovar copenhageni (strain Fiocruz L1-130): ispF (Q72UP7)
- Listeria innocua serovar 6a (strain ATCC BAA-680 / CLIP 11262): ispF (Q92F39)
- Listeria monocytogenes serotype 4a (strain HCC23): ispF (B8DF19)
- Listeria monocytogenes serotype 4b (strain CLIP80459): ispF (C1KYG9)
- Listeria monocytogenes serotype 4b (strain F2365): ispF (Q724H6)
- Listeria monocytogenes serovar 1/2a (strain ATCC BAA-679 / EGD-e): ispF (Q8YAB4)
- Lysinibacillus sphaericus (strain C3-41): ispF (B1HNM6)
- Mannheimia succiniciproducens (strain KCTC 0769BP / MBEL55E): ispF (Q65Q79)
- Maricaulis maris (strain MCS10) (Caulobacter maris): ispDF (Q0APQ6)
- Marinobacter nauticus (strain ATCC 700491 / DSM 11845 / VT8) (Marinobacter aquaeolei): ispF (A1TZ51)
- Mesorhizobium japonicum (strain LMG 29417 / CECT 9101 / MAFF 303099) (Mesorhizobium loti (strain MAFF 303099)): ispDF (Q98MX9)
- Methylobacillus flagellatus (strain ATCC 51484 / DSM 6875 / VKM B-1610 / KT): ispF (Q1H2A2)
- Methylococcus capsulatus (strain ATCC 33009 / NCIMB 11132 / Bath): ispF (Q604M1)
- Moorella thermoacetica (strain ATCC 39073 / JCM 9320): ispF (Q2RFM1)
- Mycobacterium avium (strain 104): ispF (A0QAB4)
- Mycobacterium bovis (strain ATCC BAA-935 / AF2122/97): ispF (P65184)
- Mycobacterium bovis (strain BCG / Pasteur 1173P2): ispF (A1KPR7)
- Mycobacterium bovis (strain BCG / Tokyo 172 / ATCC 35737 / TMC 1019): ispF (C1AI40)
- Mycobacterium leprae (strain Br4923): ispF (B8ZUA8)
- Mycobacterium leprae (strain TN): ispF (Q9CCW5)
- Mycobacterium marinum (strain ATCC BAA-535 / M): ispF (B2HJ22)
- Mycobacterium tuberculosis (strain ATCC 25177 / H37Ra): ispF (A5U8Q6)
- Mycobacterium tuberculosis (strain ATCC 25618 / H37Rv): ispF (P9WKG5)
- Mycobacterium tuberculosis (strain CDC 1551 / Oshkosh): ispF (P9WKG4)
- Mycobacteroides abscessus (strain ATCC 19977 / DSM 44196 / CCUG 20993 / CIP 104536 / JCM 13569 / NCTC 13031 / TMC 1543 / L948) (Mycobacterium abscessus): ispF (B1MGY4)
- Mycolicibacterium paratuberculosis (strain ATCC BAA-968 / K-10) (Mycobacterium paratuberculosis): ispF (Q743W4)
- Mycolicibacterium vanbaalenii (strain DSM 7251 / JCM 13017 / BCRC 16820 / KCTC 9966 / NRRL B-24157 / PYR-1) (Mycobacterium vanbaalenii): ispF (A1TG10)
- Mycoplasmoides gallisepticum (strain R(low / passage 15 / clone 2)) (Mycoplasma gallisepticum): ispF (Q7NC56)
- Natranaerobius thermophilus (strain ATCC BAA-1301 / DSM 18059 / JW/NM-WN-LF): ispF (B2A4B2)
- Neisseria gonorrhoeae (strain ATCC 700825 / FA 1090): ispF (Q5F830)
- Neisseria meningitidis serogroup A / serotype 4A (strain DSM 15465 / Z2491): ispF (Q9JTM4)
- Neisseria meningitidis serogroup B (strain ATCC BAA-335 / MC58): ispF (Q9JYM5)
- Neisseria meningitidis serogroup C (strain 053442): ispF (A9M0U6)
- Neisseria meningitidis serogroup C / serotype 2a (strain ATCC 700532 / DSM 15464 / FAM18): ispF (A1KUU9)
- Nitratidesulfovibrio vulgaris (strain ATCC 29579 / DSM 644 / CCUG 34227 / NCIMB 8303 / VKM B-1760 / Hildenborough) (Desulfovibrio vulgaris): ispDF (Q72C30)
- Nitratidesulfovibrio vulgaris (strain DP4) (Desulfovibrio vulgaris): ispDF (A1VDX6)
- Nitratiruptor sp. (strain SB155-2): ispDF (A6Q2K0)
- Nitrobacter hamburgensis (strain DSM 10229 / NCIMB 13809 / X14): ispDF (Q1QM99)
- Nitrobacter winogradskyi (strain ATCC 25391 / DSM 10237 / CIP 104748 / NCIMB 11846 / Nb-255): ispDF (Q3SSN8)
- Nitrosococcus oceani (strain ATCC 19707 / BCRC 17464 / JCM 30415 / NCIMB 11848 / C-107): ispF (Q3JCS8)
- Nitrosomonas europaea (strain ATCC 19718 / CIP 103999 / KCTC 2705 / NBRC 14298): ispF (Q82US7)
- Nitrosomonas eutropha (strain DSM 101675 / C91 / Nm57): ispF (Q0AGI1)
- Nitrosospira multiformis (strain ATCC 25196 / NCIMB 11849 / C 71): ispF (Q2Y752)
- Nocardia farcinica (strain IFM 10152): ispF (Q5Z2R2)
- Nocardioides sp. (strain ATCC BAA-499 / JS614): ispF (A1SNY6)
- Nostoc punctiforme (strain ATCC 29133 / PCC 73102): ispF (B2JA49)
- Nostoc sp. (strain PCC 7120 / SAG 25.82 / UTEX 2576): ispF (Q8YQF0)
- Novosphingobium aromaticivorans (strain ATCC 700278 / DSM 12444 / CCUG 56034 / CIP 105152 / NBRC 16084 / F199): ispDF (Q2G708)
- Oleidesulfovibrio alaskensis (strain ATCC BAA-1058 / DSM 17464 / G20) (Desulfovibrio alaskensis): ispDF (Q310X3)
- Oryza sativa subsp. japonica (Rice): ISPF (Q6EPN6)
- Parabacteroides distasonis (strain ATCC 8503 / DSM 20701 / CIP 104284 / JCM 5825 / NCTC 11152): ispF (A6LF29)
- Paraburkholderia phymatum (strain DSM 17167 / CIP 108236 / LMG 21445 / STM815) (Burkholderia phymatum): ispF (B2JGK3)
- Paraburkholderia phytofirmans (strain DSM 17436 / LMG 22146 / PsJN) (Burkholderia phytofirmans): ispF (B2T3X3)
- Paraburkholderia xenovorans (strain LB400): ispF (Q13Z30)
- Paracoccus denitrificans (strain Pd 1222): ispDF (A1B890)
- Parafrankia sp. (strain EAN1pec): ispF (A8LF85)
- Paramagnetospirillum magneticum (strain ATCC 700264 / AMB-1) (Magnetospirillum magneticum): ispDF (Q2W4Q8)
- Parvibaculum lavamentivorans (strain DS-1 / DSM 13023 / NCIMB 13966): ispDF (A7HXV6)
- Pasteurella multocida (strain Pm70): ispF (P57954)
- Pectobacterium atrosepticum (strain SCRI 1043 / ATCC BAA-672) (Erwinia carotovora subsp. atroseptica): ispF (Q6D1B4)
- Pectobacterium carotovorum subsp. carotovorum (strain PC1): ispF (C6DDG1)
- Pelagibacter ubique (strain HTCC1062): ispDF (Q4FM31)
- Pelobacter propionicus (strain DSM 2379 / NBRC 103807 / OttBd1): ispF (A1AJY3)
- Pelodictyon phaeoclathratiforme (strain DSM 5477 / BU-1): ispF (B4SE23)
- Pelotomaculum thermopropionicum (strain DSM 13744 / JCM 10971 / SI): ispF (A5D5L5)
- Petrotoga mobilis (strain DSM 10674 / SJ95): ispF (A9BHL8)
- Phocaeicola vulgatus (strain ATCC 8482 / DSM 1447 / JCM 5826 / CCUG 4940 / NBRC 14291 / NCTC 11154) (Bacteroides vulgatus): ispF (A6L0V6)
- Photobacterium profundum (strain SS9): ispF (Q6LMT4)
- Photorhabdus laumondii subsp. laumondii (strain DSM 15139 / CIP 105565 / TT01) (Photorhabdus luminescens subsp. laumondii): ispF (Q7N8K6)
- Plasmodium falciparum (isolate 3D7): IspF (P62368)
- Plasmodium falciparum (isolate HB3): IspF (P62369)
- Porphyromonas gingivalis (strain ATCC 33277 / DSM 20709 / CIP 103683 / JCM 12257 / NCTC 11834 / 2561): ispF (B2RGP8)
- Porphyromonas gingivalis (strain ATCC BAA-308 / W83): ispF (Q7MXX0)
- Prochlorococcus marinus (strain MIT 9215): ispF (A8G687)
- Prochlorococcus marinus (strain MIT 9312): ispF (Q319L1)
- Prosthecochloris aestuarii (strain DSM 271 / SK 413): ispF (B4S5L1)
- Proteus mirabilis (strain HI4320): ispF (B4F226)
- Pseudarthrobacter chlorophenolicus (strain ATCC 700700 / DSM 12829 / CIP 107037 / JCM 12360 / KCTC 9906 / NCIMB 13794 / A6) (Arthrobacter chlorophenolicus): ispF (B8HCR6)
- Pseudoalteromonas atlantica (strain T6c / ATCC BAA-1087): ispF (Q15P30)
- Pseudoalteromonas translucida (strain TAC 125): ispF (Q3IDQ5)
- Pseudomonas aeruginosa (strain ATCC 15692 / DSM 22644 / CIP 104116 / JCM 14847 / LMG 12228 / 1C / PRS 101 / PAO1): ispF (P57708)
- Pseudomonas aeruginosa (strain LESB58): ispF (B7V8C1)
- Pseudomonas aeruginosa (strain UCBPP-PA14): ispF (Q02R99)
- Pseudomonas entomophila (strain DSM 28517 / CCUG 61470 / CECT 7985 / L48): ispF (Q1I652)
- Pseudomonas fluorescens (strain ATCC BAA-477 / NRRL B-23932 / Pf-5): ispF (Q4KHF0)
- Pseudomonas fluorescens (strain Pf0-1): ispF (Q3KH86)
- Pseudomonas fluorescens (strain SBW25): ispF (C3K703)
- Pseudomonas paraeruginosa (strain DSM 24068 / PA7) (Pseudomonas aeruginosa (strain PA7)): ispF (A6V1G1)
- Pseudomonas putida (strain ATCC 47054 / DSM 6125 / CFBP 8728 / NCIMB 11950 / KT2440): ispF (Q88MF3)
- Pseudomonas putida (strain ATCC 700007 / DSM 6899 / JCM 31910 / BCRC 17059 / LMG 24140 / F1): ispF (A5W823)
- Pseudomonas putida (strain GB-1): ispF (B0KSC5)
- Pseudomonas putida (strain W619): ispF (B1JB32)
- Pseudomonas savastanoi pv. phaseolicola (strain 1448A / Race 6) (Pseudomonas syringae pv. phaseolicola (strain 1448A / Race 6)): ispF (Q48F85)
- Pseudomonas syringae pv. syringae (strain B728a): ispF (Q4ZWQ2)
- Pseudomonas syringae pv. tomato (strain ATCC BAA-871 / DC3000): ispF (Q886L7)
- Psychrobacter arcticus (strain DSM 17307 / VKM B-2377 / 273-4): ispF (Q4FSB5)
- Psychrobacter cryohalolentis (strain ATCC BAA-1226 / DSM 17306 / VKM B-2378 / K5): ispF (Q1QBM3)
- Ralstonia nicotianae (strain ATCC BAA-1114 / GMI1000) (Ralstonia solanacearum): ispF (Q8XYW2)
- Ralstonia pickettii (strain 12J): ispF (B2UFT6)
- Rhizobium etli (strain ATCC 51251 / DSM 11541 / JCM 21823 / NBRC 15573 / CFN 42): ispDF (Q2K8V5)
- Rhizobium etli (strain CIAT 652): ispDF (B3PYS4)
- Rhizobium johnstonii (strain DSM 114642 / LMG 32736 / 3841) (Rhizobium leguminosarum bv. viciae): ispDF (Q1MH21)
- Rhizobium leguminosarum bv. trifolii (strain WSM2304): ispDF (B5ZNB6)
- Rhizobium meliloti (strain 1021) (Ensifer meliloti) (Sinorhizobium meliloti): ispDF (Q92Q90)
- Rhizobium rhizogenes (strain K84 / ATCC BAA-868) (Agrobacterium radiobacter): ispDF (B9JF01)
- Rhizorhabdus wittichii (strain DSM 6014 / CCUG 31198 / JCM 15750 / NBRC 105917 / EY 4224 / RW1) (Sphingomonas wittichii): ispDF (A5V2U9)
- Rhodobacter capsulatus (strain ATCC BAA-309 / NBRC 16581 / SB1003): ispDF (Q08113)
- Rhodococcus erythropolis (strain PR4 / NBRC 100887): ispF (C0ZPR8)
- Rhodococcus jostii (strain RHA1): ispF (Q0S889)
- Rhodococcus opacus (strain B4): ispF (C1BAC3)
- Rhodopirellula baltica (strain DSM 10527 / NCIMB 13988 / SH1): ispF (Q7UU80)
- Rhodopseudomonas palustris (strain ATCC BAA-98 / CGA009): ispDF (Q6N6M5)
- Rhodopseudomonas palustris (strain BisA53): ispDF (Q07MZ2)
- Rhodopseudomonas palustris (strain BisB18): ispDF (Q214R1)
- Rhodopseudomonas palustris (strain BisB5): ispDF (Q137C3)
- Rhodopseudomonas palustris (strain HaA2): ispDF (Q2IW23)
- Rhodopseudomonas palustris (strain TIE-1): ispDF (B3QIL5)
- Rhodospirillum rubrum (strain ATCC 11170 / ATH 1.1.1 / DSM 467 / LMG 4362 / NCIMB 8255 / S1): ispDF (Q2RTS1)
- Roseobacter denitrificans (strain ATCC 33942 / OCh 114) (Erythrobacter sp. (strain OCh 114)) (Roseobacter denitrificans): ispF (Q165P5)
- Rubrobacter xylanophilus (strain DSM 9941 / JCM 11954 / NBRC 16129 / PRD-1): ispF (Q1AU09)
- Ruegeria pomeroyi (strain ATCC 700808 / DSM 15171 / DSS-3) (Silicibacter pomeroyi): ispDF (Q5LRN5)
- Ruegeria sp. (strain TM1040) (Silicibacter sp.): ispDF (Q1GGW9)
- Saccharophagus degradans (strain 2-40 / ATCC 43961 / DSM 17024): ispF (Q21LB9)
- Salinibacter ruber (strain DSM 13855 / M31): ispF (Q2S211)
- Salinispora arenicola (strain CNS-205): ispF (A8M7S7)
- Salinispora tropica (strain ATCC BAA-916 / DSM 44818 / JCM 13857 / NBRC 105044 / CNB-440): ispF (A4XCN1)
- Salmonella agona (strain SL483): ispF (B5F410)
- Salmonella arizonae (strain ATCC BAA-731 / CDC346-86 / RSK2980): ispF (A9MF29)
- Salmonella choleraesuis (strain SC-B67): ispF (Q57KJ5)
- Salmonella dublin (strain CT_02021853): ispF (B5FTS4)
- Salmonella enteritidis PT4 (strain P125109): ispF (B5QW17)
- Salmonella gallinarum (strain 287/91 / NCTC 13346): ispF (B5RDQ2)
- Salmonella heidelberg (strain SL476): ispF (B4TFW6)
- Salmonella newport (strain SL254): ispF (B4T456)
- Salmonella paratyphi A (strain AKU_12601): ispF (B5BEY3)
- Salmonella paratyphi A (strain ATCC 9150 / SARB42): ispF (Q5PEG2)
- Salmonella paratyphi B (strain ATCC BAA-1250 / SPB7): ispF (A9N2D2)
- Salmonella paratyphi C (strain RKS4594): ispF (C0PXA6)
- Salmonella schwarzengrund (strain CVM19633): ispF (B4TTW0)
- Salmonella typhi: ispF (Q8Z472)
- Salmonella typhimurium (strain LT2 / SGSC1412 / ATCC 700720): ispF (Q8ZMF7)
- Serratia proteamaculans (strain 568): ispF (A8G9Z3)
- Shewanella amazonensis (strain ATCC BAA-1098 / SB2B): ispF (A1S4E0)
- Shewanella baltica (strain OS155 / ATCC BAA-1091): ispF (A3D792)
- Shewanella baltica (strain OS185): ispF (A6WR25)
- Shewanella baltica (strain OS195): ispF (A9KYG7)
- Shewanella baltica (strain OS223): ispF (B8E8T4)
- Shewanella denitrificans (strain OS217 / ATCC BAA-1090 / DSM 15013): ispF (Q12PZ1)
- Shewanella frigidimarina (strain NCIMB 400): ispF (Q086A7)
- Shewanella halifaxensis (strain HAW-EB4): ispF (B0TK07)
- Shewanella loihica (strain ATCC BAA-1088 / PV-4): ispF (A3QC80)
- Shewanella oneidensis (strain ATCC 700550 / JCM 31522 / CIP 106686 / LMG 19005 / NCIMB 14063 / MR-1): ispF (Q8EBR3)
- Shewanella pealeana (strain ATCC 700345 / ANG-SQ1): ispF (A8H1S8)
- Shewanella piezotolerans (strain WP3 / JCM 13877): ispF (B8CJP9)
- Shewanella putrefaciens (strain CN-32 / ATCC BAA-453): ispF (A4Y940)
- Shewanella sediminis (strain HAW-EB3): ispF (A8FST1)
- Shewanella sp. (strain ANA-3): ispF (A0KU85)
- Shewanella sp. (strain MR-4): ispF (Q0HL69)
- Shewanella sp. (strain MR-7): ispF (Q0HXG7)
- Shewanella sp. (strain W3-18-1): ispF (A1RHF6)
- Shewanella woodyi (strain ATCC 51908 / MS32): ispF (B1KPT3)
- Shigella boydii serotype 18 (strain CDC 3083-94 / BS512): ispF (B2TZI5)
- Shigella boydii serotype 4 (strain Sb227): ispF (Q31XA8)
- Shigella dysenteriae serotype 1 (strain Sd197): ispF (Q32CI4)
- Shigella flexneri: ispF (P62619)
- Shigella flexneri serotype 5b (strain 8401): ispF (Q0T1H7)
- Shigella sonnei (strain Ss046): ispF (Q3YYB6)
- Shouchella clausii (strain KSM-K16) (Alkalihalobacillus clausii): ispF (Q5WLT6)
- Sinorhizobium medicae (strain WSM419) (Ensifer medicae): ispDF (A6U8F8)
- Sodalis glossinidius (strain morsitans): ispF (Q2NVM3)
- Solibacter usitatus (strain Ellin6076): ispF (Q027G2)
- Solidesulfovibrio magneticus (strain ATCC 700980 / DSM 13731 / RS-1) (Desulfovibrio magneticus): ispDF (C4XSW4)
- Sphingopyxis alaskensis (strain DSM 13593 / LMG 18877 / RB2256) (Sphingomonas alaskensis): ispDF (Q1GTN0)
- Streptomyces avermitilis (strain ATCC 31267 / DSM 46492 / JCM 5070 / NBRC 14893 / NCIMB 12804 / NRRL 8165 / MA-4680): ispF (Q82GC9)
- Streptomyces coelicolor (strain ATCC BAA-471 / A3(2) / M145): ispF (Q9L0Q7)
- Streptomyces griseus subsp. griseus (strain JCM 4626 / CBS 651.72 / NBRC 13350 / KCC S-0626 / ISP 5235): ispF (B1VS88)
- Stutzerimonas stutzeri (strain A1501) (Pseudomonas stutzeri): ispF (A4VJV0)
- Sulfurimonas denitrificans (strain ATCC 33889 / DSM 1251) (Thiomicrospira denitrificans (strain ATCC 33889 / DSM 1251)): ispDF (Q30QG7)
- Sulfurovum sp. (strain NBC37-1): ispDF (A6Q7M3)
- Symbiobacterium thermophilum (strain DSM 24528 / JCM 14929 / IAM 14863 / T): ispF (Q67JP6)
- Synechococcus elongatus (strain ATCC 33912 / PCC 7942 / FACHB-805) (Anacystis nidulans R2): ispF (Q31P19)
- Synechococcus sp. (strain ATCC 27144 / PCC 6301 / SAUG 1402/1) (Anacystis nidulans): ispF (Q5N549)
- Synechococcus sp. (strain CC9311): ispF (Q0IC27)
- Synechococcus sp. (strain JA-2-3B'a(2-13)) (Cyanobacteria bacterium Yellowstone B-Prime): ispF (Q2JNA9)
- Synechococcus sp. (strain JA-3-3Ab) (Cyanobacteria bacterium Yellowstone A-Prime): ispF (Q2JXJ4)
- Synechocystis sp. (strain ATCC 27184 / PCC 6803 / Kazusa): ispF (P73426)
- Syntrophobacter fumaroxidans (strain DSM 10017 / MPOB): ispF (A0LIS1)
- Syntrophomonas wolfei subsp. wolfei (strain DSM 2245B / Goettingen): ispF (Q0AUF5)
- Syntrophotalea carbinolica (strain DSM 2380 / NBRC 103641 / GraBd1) (Pelobacter carbinolicus): ispF (Q3A8C7)
- Syntrophus aciditrophicus (strain SB): ispF (Q2LUT1)
- Thermobifida fusca (strain YX): ispF (Q47KT3)
- Thermosynechococcus vestitus (strain NIES-2133 / IAM M-273 / BP-1): ispF (Q8DHC4)
- Thermotoga maritima (strain ATCC 43589 / DSM 3109 / JCM 10099 / NBRC 100826 / MSB8): ispF (Q9WZB5)
- Thermotoga neapolitana (strain ATCC 49049 / DSM 4359 / NBRC 107923 / NS-E): ispF (B9KAZ0)
- Thermus thermophilus (strain ATCC 27634 / DSM 579 / HB8): ispF (Q8RQP5)
- Thermus thermophilus (strain ATCC BAA-163 / DSM 7039 / HB27): ispF (Q72HP8)
- Thioalkalivibrio sulfidiphilus (strain HL-EbGR7): ispF (B8GQ78)
- Thiobacillus denitrificans (strain ATCC 25259 / T1): ispF (Q3SK37)
- Treponema denticola (strain ATCC 35405 / DSM 14222 / CIP 103919 / JCM 8153 / KCTC 15104): ispF (Q73KC6)
- Treponema pallidum (strain DSM 117211 / Nichols): ispDF (O83525)
- Trichlorobacter lovleyi (strain ATCC BAA-1151 / DSM 17278 / SZ) (Geobacter lovleyi): ispF (B3E280)
- Trichormus variabilis (strain ATCC 29413 / PCC 7937) (Anabaena variabilis): ispF (Q3MC53)
- Tropheryma whipplei (strain TW08/27) (Whipple's bacillus): ispDF (Q83NK3)
- Tropheryma whipplei (strain Twist) (Whipple's bacillus): ispDF (Q83MX3)
- Verminephrobacter eiseniae (strain EF01-2): ispF (A1WR07)
- Vibrio campbellii (strain ATCC BAA-1116): ispF (A7MTS5)
- Vibrio cholerae serotype O1 (strain ATCC 39315 / El Tor Inaba N16961): ispF (Q9KUJ1)
- Vibrio cholerae serotype O1 (strain ATCC 39541 / Classical Ogawa 395 / O395): ispF (A5F9D7)
- Vibrio cholerae serotype O1 (strain M66-2): ispF (C3LS19)
- Vibrio parahaemolyticus serotype O3:K6 (strain RIMD 2210633): ispF (Q87LQ3)
- Vibrio vulnificus (strain CMCP6): ispF (Q8DC59)
- Vibrio vulnificus (strain YJ016): ispF (Q7MHQ5)
- Wigglesworthia glossinidia brevipalpis: ispF (Q8D224)
- Wolbachia pipientis wMel: ispDF (Q73G24)
- Wolbachia sp. subsp. Brugia malayi (strain TRS): ispDF (Q5GSM7)
- Wolinella succinogenes (strain ATCC 29543 / DSM 1740 / CCUG 13145 / JCM 31913 / LMG 7466 / NCTC 11488 / FDC 602W) (Vibrio succinogenes): ispDF (Q7MQW9)
- Xanthomonas campestris pv. campestris (strain 8004): ispF (Q4UTP5)
- Xanthomonas campestris pv. campestris (strain ATCC 33913 / DSM 3586 / NCPPB 528 / LMG 568 / P 25): ispF (Q8P9Z0)
- Xanthomonas campestris pv. campestris (strain B100): ispF (B0RU02)
- Xanthomonas citri pv. citri (strain 306): ispF (Q8PLR7)
- Xanthomonas euvesicatoria pv. vesicatoria (strain 85-10) (Xanthomonas campestris pv. vesicatoria): ispF (Q3BUS7)
- Xanthomonas oryzae pv. oryzae (strain KACC10331 / KXO85): ispF (Q5GYK7)
- Xanthomonas oryzae pv. oryzae (strain MAFF 311018): ispF (Q2P1L1)
- Xanthomonas oryzae pv. oryzae (strain PXO99A): ispF (B2SUA9)
- Xylella fastidiosa (strain 9a5c): ispF (Q9PDT5)
- Xylella fastidiosa (strain Temecula1 / ATCC 700964): ispF (Q87DY3)
- Yersinia enterocolitica serotype O:8 / biotype 1B (strain NCTC 13174 / 8081): ispF (A1JJT5)
- Yersinia pestis: ispF (Q8ZBP7)
- Yersinia pestis (strain Pestoides F): ispF (A4TPZ8)
- Yersinia pestis bv. Antiqua (strain Angola): ispF (A9R118)
- Yersinia pestis bv. Antiqua (strain Antiqua): ispF (Q1C477)
- Yersinia pestis bv. Antiqua (strain Nepal516): ispF (Q1CLR5)
- Yersinia pseudotuberculosis serotype I (strain IP32953): ispF (Q66EC2)
- Yersinia pseudotuberculosis serotype IB (strain PB1/+): ispF (B2K578)
- Yersinia pseudotuberculosis serotype O:1b (strain IP 31758): ispF (A7FLX7)
- Yersinia pseudotuberculosis serotype O:3 (strain YPIII): ispF (B1JJF7)
- Zymomonas mobilis subsp. mobilis (strain ATCC 31821 / ZM4 / CP4): ispDF (Q9RNZ1)

This is EC 4.6.1.12, 2-C-methyl-D-erythritol 2,4-cyclodiphosphate synthase.
Other names: MECDP-synthase
Class: Lyases (EC 4.-.-.-) > Phosphorus-oxygen lyases (EC 4.6.-.-) > Phosphorus-oxygen lyases (EC 4.6.1.-)
Comments:
- Forms part of an alternative nonmevalonate pathway for terpenoid biosynthesis. (part 2 of 2)
